RPL42A (SGD:S000005106)
GO-CAM causal activity model. Organism: Saccharomyces cerevisiae S288C.

Annotated activities:
- RPL42A acts in cytoplasmic translation [curator inference: PMID 11983894]
- RPL42A has structural constituent of ribosome [curator inference: PMID 11983894]
- RPL42A has zinc ion binding [automatically integrated combinatorial: PMID 30358795]
Other statements:
- RPL42A (part of cytosolic large ribosomal subunit) [direct assay: PMID 11983894]